15-cis-phytoene desaturase
EC 1.3.5.5
Class: Oxidoreductases > Acting on the CH-CH group of donors > With a quinone or related compound as acceptor
Systematic name: 15-cis-phytoene:plastoquinone oxidoreductase
Also called: phytoene desaturase (ambiguous); PDS; plant-type phytoene desaturase

## Reaction
  15-cis-phytoene + 2 plastoquinone = 9,15,9'-tricis-zeta-carotene + 2 plastoquinol (overall reaction)
  (1a) 15-cis-phytoene + plastoquinone = 15,9'-dicis-phytofluene + plastoquinol
  (1b) 15,9'-dicis-phytofluene + plastoquinone = 9,15,9'-tricis-zeta-carotene + plastoquinol

## Reactions in KEGG
  all-trans-Phytoene + Acceptor <=> all-trans-Phytofluene + Reduced acceptor (R04786)
  all-trans-Phytofluene + Acceptor <=> all-trans-zeta-Carotene + Reduced acceptor (R04787)
  15-cis-Phytoene + 2 Plastoquinone <=> 9,15,9'-tricis-zeta-Carotene + 2 Plastoquinol (R09652)
  15-cis-Phytoene + Plastoquinone <=> 15,9'-dicis-Phytofluene + Plastoquinol (R09653)
  15,9'-dicis-Phytofluene + Plastoquinone <=> 9,15,9'-tricis-zeta-Carotene + Plastoquinol (R09654)

## Substrates
  15-cis-phytoene; plastoquinone; 15,9'-dicis-phytofluene

## Products
  9,15,9'-tricis-zeta-carotene; plastoquinol; 15,9'-dicis-phytofluene

## Pathways
  Carotenoid biosynthesis (map00906)
  Metabolic pathways (map01100)
  Biosynthesis of secondary metabolites (map01110)

## Comment
  This enzyme is involved in carotenoid biosynthesis in plants and cyanobacteria. The enzyme from Synechococcus can also use NAD+ and NADP+ as electron acceptor under anaerobic conditions. The enzyme from Gentiana lutea shows no activity with NAD+ or NADP+ [1].

## Orthologs
  15-cis-phytoene desaturase (PDS, crtP, K02293): Arabidopsis PDS3

## History
  EC 1.3.5.5 created 2011

## References
  Breitenbach J et al. Bleaching herbicide norflurazon inhibits phytoene desaturase by competition with  the cofactors. J Agric Food Chem 49:5270-2 (2001) PMID:11714315
  Schneider C et al. Phytoene desaturase: heterologous expression in an active state, purification, and biochemical properties. Protein Expr Purif 10:175-9 (1997) PMID:9226712
  Fraser PD et al. Purification and reactivation of recombinant Synechococcus phytoene desaturase from an overexpressing strain of Escherichia coli. Biochem J 291 ( Pt 3):687-92 (1993) PMID:8489496
  Breitenbach J and Sandmann G. zeta-Carotene cis isomers as products and substrates in the plant poly-cis carotenoid biosynthetic pathway to lycopene. Planta 220:785-93 (2005) PMID:15503129
